protein N6-(4-aminobutyl)-L-lysine,hydrogen-donor:oxygen oxidoreductase (2-hydroxylating)
KEGG reaction R04437

Equation:
[eIF5A-precursor]-deoxyhypusine + Reduced acceptor + Oxygen <=> Protein N6-[(R)-4-amino-2-hydroxybutyl]-L-lysine + Acceptor + H2O

Compounds:
- H2O (C00001, H2O)
- Oxygen (C00007, O2)
- Acceptor (C00028)
- Reduced acceptor (C00030)
- Protein N6-[(R)-4-amino-2-hydroxybutyl]-L-lysine (C04679, C11H22N4O3R2)
- [eIF5A-precursor]-deoxyhypusine (C07282, C11H22N4O2R2)

Substrate-product pairs:
- Protein N6-[(R)-4-amino-2-hydroxybutyl]-L-lysine / [eIF5A-precursor]-deoxyhypusine (RC00709)

Enzymes:
- deoxyhypusine monooxygenase (EC 1.14.99.29)

Cross-references:
- RHEA: 14104
